EC 2.7.11.10: IkappaB kinase (BRENDA) (part 1 of 7)

Kawai, J.; Shinagawa, A.; Shibata, K.; Yoshino, M.; Itoh, M.; et al. Functional annotation of a full-length mouse cDNA collection (2001), Nature, 409, 685-690.
Organisms: Mus musculus
Protein: Chuk (Q60680)
Names used: inhibitor of nuclear factor kappa-B kinase alpha subunit

Hu, M.C.; Wang, Y. IkappaB kinase-alpha and -beta genes are coexpressed in adult and embryonic tissues but localized to different human chromosomes (1998), Gene, 222, 31-40.
Organisms: Homo sapiens
Protein: IKBKB (O14920), CHUK (O15111)
Names used: inhibitor of nuclear factor kappa B kinase beta subunit inhibitor of nuclear factor kappa-B kinase alpha subunit

Jobin, C.; Sartor, R.B. The I kappa B/NF-kappa B system: a key determinant of mucosalinflammation and protection (2000), Am. J. Physiol., 278, C451-462.
Organisms: Homo sapiens, Mus musculus, Rattus norvegicus
Protein: IKBKB (O14920), CHUK (O15111) [Homo sapiens]; Ikbkb (O88351), Chuk (Q60680) [Mus musculus]; Ikbkb (Q9QY78) [Rattus norvegicus]
Natural substrates and products: ATP + a protein -> ADP + a phosphoprotein (the I kappa B/NF-kappa B system is a key determinant of mucosal inflammation and protection) [Homo sapiens, Mus musculus]
Names used: inhibitor of nuclear factor kappa B kinase beta subunit [Mus musculus, Rattus norvegicus]; inhibitor of nuclear factor kappa B kinase beta subunit inhibitor of nuclear factor kappa-B kinase alpha subunit [Homo sapiens]; inhibitor of nuclear factor kappa-B kinase alpha subunit [Mus musculus]

Mercurio, F.; Zhu, H.; Murray, B.W.; Shevchenko, A.; Bennett, B.L.; Li, J.; Young, D.B.; Barbosa, M.; Mann, M.; Manning, A.; Rao, A. IKK-1 and IKK-2: cytokine-activated IkappaB kinases essential for NF-kappaB activation (1997), Science, 278, 860-866.
Organisms: Homo sapiens
Protein: IKBKB (O14920), CHUK (O15111)
Names used: inhibitor of nuclear factor kappa B kinase beta subunit inhibitor of nuclear factor kappa-B kinase alpha subunit

Nemoto, S.; DiDonato, J.A.; Lin, A. Coordinate regulation of IkappaB kinases by mitogen-activated protein kinase kinase kinase 1 and NF-kappaB-inducing kinase (1998), Mol. Cell. Biol., 18, 7336-7343.
Organisms: Homo sapiens, Mus musculus, Rattus norvegicus
Protein: IKBKB (O14920), CHUK (O15111) [Homo sapiens]; Ikbkb (O88351), Chuk (Q60680) [Mus musculus]; Ikbkb (Q9QY78) [Rattus norvegicus]
Names used: inhibitor of nuclear factor kappa B kinase beta subunit [Mus musculus, Rattus norvegicus]; inhibitor of nuclear factor kappa B kinase beta subunit inhibitor of nuclear factor kappa-B kinase alpha subunit [Homo sapiens]; inhibitor of nuclear factor kappa-B kinase alpha subunit [Mus musculus]

Shindo, M.; Nakano, H.; Sakon, S.; Yagita, H.; Mihara, M.; Okumura, K. Assignment of IkappaB kinase beta (IKBKB) to human chromosome band 8p12->p11 by in situ hybridization (1998), Cytogenet. Cell Genet., 82, 32-33.
Organisms: Homo sapiens
Protein: IKBKB (O14920)
Names used: inhibitor of nuclear factor kappa B kinase beta subunit inhibitor of nuclear factor kappa-B kinase alpha subunit

Woronicz, J.D.; Gao, X.; Cao, Z.; Rothe, M.; Goeddel, D.V. IkappaB kinase-beta: NF-kappaB activation and complex formation with IkappaB kinase-alpha and NIK (1997), Science, 278, 866-869.
Organisms: Homo sapiens
Protein: IKBKB (O14920)
Names used: inhibitor of nuclear factor kappa B kinase beta subunit inhibitor of nuclear factor kappa-B kinase alpha subunit

Wu, R.C.; Qin, J.; Hashimoto, Y.; Wong, J.; Xu, J.; Tsai, S.Y.; Tsai, M.J.; O'Malley, B.W. Regulation of SRC-3 (pCIP/ACTR/AIB-1/RAC-3/TRAM-1) Coactivator activity by I kappa B kinase (2002), Mol. Cell. Biol., 22, 3549-3561.
Organisms: Homo sapiens
Protein: IKBKB (O14920)
Names used: inhibitor of nuclear factor kappa B kinase beta subunit inhibitor of nuclear factor kappa-B kinase alpha subunit

Connelly, M.A.; Marcu, K.B. CHUK, a new member of the helix-loop-helix and leucine zipper families of interacting proteins, contains a serine-threonine kinase catalytic domain (1995), Cell. Mol. Biol. Res., 41, 537-549.
Organisms: Homo sapiens, Mus musculus
Protein: CHUK (O15111) [Homo sapiens]; Chuk (Q60680) [Mus musculus]
Names used: inhibitor of nuclear factor kappa B kinase beta subunit inhibitor of nuclear factor kappa-B kinase alpha subunit [Homo sapiens]; inhibitor of nuclear factor kappa-B kinase alpha subunit [Mus musculus]

Delhase, M.; Hayakawa, M.; Chen, Y.; Karin, M. Positive and negative regulation of IkappaB kinase activity through IKKbeta subunit phosphorylation (1999), Science, 284, 309-313.
Organisms: Homo sapiens, Mus musculus
Protein: CHUK (O15111) [Homo sapiens]; Chuk (Q60680) [Mus musculus]
Natural substrates and products: ATP + a protein -> ADP + a phosphoprotein (phosphorylates IkappaB inhibitory proteins, causing their degradation and activation of transcription factor NF-kappaB, a master activator of inflammatory responses) [Homo sapiens, Mus musculus]
Names used: IkappaBalpha [Homo sapiens]; inhibitor of nuclear factor kappa B kinase beta subunit inhibitor of nuclear factor kappa-B kinase alpha subunit [Homo sapiens]; inhibitor of nuclear factor kappa-B kinase alpha subunit [Mus musculus]

DiDonato, J.A.; Hayakawa, M.; Rothwarf, D.M.; Zandi, E.; Karin, M. A cytokine-responsive IkappaB kinase that activates the transcription factor NF-kappaB (1997), Nature, 388, 548-554.
Organisms: Homo sapiens
Protein: CHUK (O15111)
Natural substrates and products: ATP + a protein -> ADP + a phosphoprotein (phosphorylation of IkappaBs marks them out for destruction, thereby relieving their inhibitory effect on NF-kappaB)
Names used: inhibitor of nuclear factor kappa B kinase beta subunit inhibitor of nuclear factor kappa-B kinase alpha subunit

Ling, L.; Cao, Z.; Goeddel, D.V. NF-kappaB-inducing kinase activates IKK-alpha by phosphorylation of Ser-176 (1998), Proc. Natl. Acad. Sci. USA, 95, 3792-3797.
Organisms: Homo sapiens
Protein: CHUK (O15111)
Names used: inhibitor of nuclear factor kappa B kinase beta subunit inhibitor of nuclear factor kappa-B kinase alpha subunit

Ozes, O.N.; Mayo, L.D.; Gustin, J.A.; Pfeffer, S.R.; Pfeffer, L.M.; Donner, D.B. NF-kappaB activation by tumour necrosis factor requires the Akt serine-threonine kinase (1999), Nature, 401, 82-85.
Organisms: Homo sapiens
Protein: CHUK (O15111)
Names used: inhibitor of nuclear factor kappa B kinase beta subunit inhibitor of nuclear factor kappa-B kinase alpha subunit

Regnier, C.H.; Song, H.Y.; Gao, X.; Goeddel, D.V.; Cao, Z.; Rothe, M. Identification and characterization of an IkappaB kinase (1997), Cell, 90, 373-383.
Organisms: Homo sapiens
Protein: CHUK (O15111)
Natural substrates and products: ATP + a protein -> ADP + a phosphoprotein (CHUK associates with the NF-kappaB inhibitory protein, IkappaB-alpha, in mammalian cells. CHUK specifically phosphorylates IkappaB-alpha on both Ser32 and Ser36, modifications that are required for targeted degradation of IkappaB-alpha via the ubiquitin-proteasome pathway)
Names used: inhibitor of nuclear factor kappa B kinase beta subunit inhibitor of nuclear factor kappa-B kinase alpha subunit

Hu, M.C.; Wang, Y.; Qiu, W.R.; Mikhail, A.; Meyer, C.F.; Tan, T.H. Hematopoietic progenitor kinase-1 (HPK1) stress response signaling pathway activates IkappaB kinases (IKK-alpha/beta) and IKK-beta is a developmentally regulated protein kinase (1999), Oncogene, 18, 5514-5524.
Organisms: Mus musculus
Protein: Ikbkb (O88351)
Names used: inhibitor of nuclear factor kappa B kinase beta subunit

Nakano, H.; Shindo, M.; Sakon, S.; Nishinaka, S.; Mihara, M.; Yagita, H.; Okumura, K. Differential regulation of IkappaB kinase alpha and beta by two upstream kinases, NF-kappaB-inducing kinase and mitogen-activated protein kinase/ERK kinase kinase-1 (1998), Proc. Natl. Acad. Sci. USA, 95, 3537-3542.
Organisms: Mus musculus
Protein: Ikbkb (O88351), Chuk (Q60680)
Names used: inhibitor of nuclear factor kappa B kinase beta subunit; inhibitor of nuclear factor kappa-B kinase alpha subunit

Munoz-Dorado, J.; Inouye, S.; Inouye, M. A gene encoding a protein serine/threonine kinase is required for normal development of M. xanthus, a gram-negative bacterium (1991), Cell, 67, 995-1006.
Organisms: Myxococcus xanthus
Protein: pkn1 (P33973)
Natural substrates and products: ATP + a protein -> ADP + a phosphoprotein (the expression of pkn1 is developmentally regulated to start immediately before spore formation. The enzyme plays an important role in the onset of proper differentiation)
Substrates and products: ATP + a protein -> ADP + a phosphoprotein (autophosphorylation at both Ser and Thr)
Post-translational modification: phosphoprotein (autophosphorylation at both Ser and Thr)
Cloning: overexpression in Escherichia coli
Names used: serine/threonine-protein kinase pkn1

Nagase, T.; Seki, N.; Tanaka, A.; Ishikawa, K.; Nomura, N. Prediction of the coding sequences of unidentified human genes. IV. The coding sequences of 40 new genes (KIAA0121-KIAA0160) deduced by analysis of cDNA clones from human cell line KG-1 (1995), DNA Res., 2; 167-174, 199-210.
Organisms: Homo sapiens
Protein: IKBKE (Q14164)
Source tissue: cell culture cell line KG-1
Names used: inhibitor of nuclear factor kappa-B kinase epsilon subunit

Peters, R.T.; Liao, S.M.; Maniatis, T. IKKepsilon is part of a novel PMA-inducible IkappaB kinase complex (2000), Mol. Cell, 5, 513-522.
Organisms: Homo sapiens
Protein: IKBKE (Q14164)
Names used: inhibitor of nuclear factor kappa-B kinase epsilon subunit

Shimada, T.; Kawai, T.; Takeda, K.; Matsumoto, M.; Inoue, J.; Tatsumi, Y.; Kanamaru, A.; Akira, S. IKK-i, a novel lipopolysaccharide-inducible kinase that is related to IkappaB kinases (1999), Int. Immunol., 11, 1357-1362.
Organisms: Homo sapiens, Mus musculus
Protein: IKBKE (Q14164) [Homo sapiens]; Ikbke (Q9R0T8) [Mus musculus]
Names used: inhibitor of nuclear factor kappa-B kinase epsilon subunit [Homo sapiens, Mus musculus]

McKenzie, F.R.; Connelly, M.A.; Balzarano, D.; Muller, J.R.; Geleziunas, R.; Marcu, K.B. Functional isoforms of IkappaB kinase alpha (IKKalpha) lacking leucine zipper and helix-loop-helix domains reveal that IKKalpha and IKKbeta have different activation requirements (2000), Mol. Cell. Biol., 20, 2635-2649.
Organisms: Mus musculus
Protein: Chuk (Q60680)
Names used: CHUK; IkappaB kinase alpha; IKKalpha; inhibitor of nuclear factor kappa-B kinase alpha subunit

Mock, B.A.; Connelly, M.A.; McBride, O.W.; Kozak, C.A.; Marcu, K.B. CHUK, a conserved helix-loop-helix ubiquitous kinase, maps to human chromosome 10 and mouse chromosome 19 (1995), Genomics, 27, 348-351.
Organisms: Mus musculus
Protein: Chuk (Q60680)
Names used: inhibitor of nuclear factor kappa-B kinase alpha subunit

Amici, C.; Belardo, G.; Rozera, C.; Bernasconi, D.; Santoro, M.G. Inhibition of herpesvirus-induced HIV-1 replication by cyclopentenone prostaglandins: role of IkappaB kinase (IKK) (2004), Aids, 18, 1271-1280.
Organisms: Homo sapiens
Natural substrates and products: IKK is responsible for activation of NFkappaB, herpesvirus HSV-1 potently induces IkappaB kinase IKK causing persistent induction of NFkappaB resulting in transactivation of HIV-1-LTR-regulated genes and induction of HIV-1 replication in infected T-cells
Activators (+): herpesvirus HSV-1 potently induces IkappaB kinase IKK causing persistent induction of NFkappaB resulting in transactivation of HIV-1-LTR-regulated genes and induction of HIV-1 replication in infected T-cells
Inhibitors (-): 15d-prostaglandin J2 (strongly inhibits IKK); cyclopentenone prostanoids (inhibition of IKK and thus inhibition of NFkappaB-mediated HSV-1-induced HIV-1 replication); prostaglandin 2alpha (inhibits IKK); prostaglandin A1 (strongly inhibits IKK); Prostaglandin A2 (strongly inhibits IKK); prostaglandin E1 (inhibits IKK); prostaglandin E2 (inhibits IKK)
Source tissue: ACH-2 cell (chronically infected with HIV-1); H9 cell (chronically infected with HIV-1); JURKAT cell; T-cell; T-lymphoblastoid cell line
Application: pharmacology (enzyme is a target for development of inhibitors of HIV-1 replication, overview)
Names used: IKK

Castro, A.C.; Dang, L.C.; Soucy, F.; Grenier, L.; Mazdiyasni, H.; Hottelet, M.; Parent, L.; Pien, C.; Palombella, V.; Adams, J. Novel IKK inhibitors: beta-carbolines (2003), Bioorg. Med. Chem. Lett., 13, 2419-2422.
Organisms: Homo sapiens
Protein: isozymes IKK1 and IKK2
Natural substrates and products: ATP + [IkappaBalpha protein] -> ADP + [IkappaBalpha phosphoprotein] (enzyme is involved in activation of pro-inflammation signalling)
Substrates and products: ATP + [GST-IkappaBalpha protein] -> ADP + [GST-IkappaBalpha phosphoprotein]
Cofactors: ATP
Activators (+): IKK is induced by TNFalpha
Inhibitors (-): 1-(6-chloro-9H-beta-carbolin-8-yl)-3-methylurea (inhibits IKK with IC50 of 0.02 mM); 5,6-dibromo-beta-carboline (inhibits IKK with IC50 of 600 nM); 5-bromo-6-chloro-beta-carboline (inhibits IKK with IC50 of 600 nM); 5-bromo-6-cyano-beta-carboline (inhibits IKK with IC50 of 0.0011 mM); 5-bromo-6-fluoro-beta-carboline (inhibits IKK with IC50 of 0.002 mM); 5-bromo-6-methoxy-beta-carboline (nonspecific inhibitor of IKK, inhibits IKK with IC50 of 0.004 mM); 5-bromo-6-trifluoromethyl-beta-carboline (inhibits IKK with IC50 of 0.0011 mM); 5-bromo-beta-carboline (inhibits IKK with IC50 of 0.015 mM); 6,8-dichloro-7-(cyclohexylmethoxy)-9H-beta-carboline (inhibits IKK with IC50 of 0.003 mM); 6,8-dichloro-7-ethoxy-9H-beta-carboline (inhibits IKK with IC50 of 140 nM); 6,8-dichloro-7-methoxy-9H-beta-carboline (inhibits IKK with IC50 of 170 nM); 6,8-dichloro-9H-beta-carbolin-7-yl morpholine-4-carboxylate (inhibits IKK with IC50 of 0.0032 mM); 6,8-dichloro-beta-carboline (inhibits IKK with IC50 of 200 nM); 7-(OCH2CH(CH2CH2))-6,8-dichloro-beta-carboline (inhibits IKK with IC50 of 80 nM); 7-hydroxy-6,8-dichloro-beta-carboline (inhibits IKK with IC50 of 0.011 mM); 8-amino-6-chloro-beta-carboline (inhibits IKK with IC50 of 0.0013 mM); 8-dimethylamino-6-chloro-beta-carboline (inhibits IKK with IC50 of 0.0018 mM); 8-methylamino-6-chloro-beta-carboline (inhibits IKK with IC50 of 0.0018 mM); 8-nitro-6-chloro-beta-carboline (inhibits IKK with IC50 of 0.004 mM); methyl (6-chloro-9H-beta-carbolin-8-yl)carbamate (inhibits IKK with IC50 of 700 nM); N-(6-chloro-9H-beta-carbolin-8-yl)-2-(pyridin-2-yl)acetamide (inhibits IKK with IC50 of 0.003 mM); N-(6-chloro-9H-beta-carbolin-8-yl)-2-methoxybenzamide (inhibits IKK with IC50 of 0.02 mM); N-(6-chloro-9H-beta-carbolin-8-yl)-3-methoxybenzamide (inhibits IKK with IC50 of 600 nM); N-(6-chloro-9H-beta-carbolin-8-yl)-4-hydroxybutanamide (inhibits IKK with IC50 of 0.02 mM); N-(6-chloro-9H-beta-carbolin-8-yl)-4-methoxybenzamide (inhibits IKK with IC50 of 0.0013 mM); N-(6-chloro-9H-beta-carbolin-8-yl)acetamide (inhibits IKK with IC50 of 600 nM); N-(6-chloro-9H-beta-carbolin-8-yl)benzamide (inhibits IKK with IC50 of 700 nM); N-(6-chloro-9H-beta-carbolin-8-yl)benzenesulfonamide (inhibits IKK with IC50 of 0.02 mM); N-(6-chloro-9H-beta-carbolin-8-yl)methanesulfonamide (inhibits IKK with IC50 of 0.0083 mM); N-(6-chloro-9H-beta-carbolin-8-yl)morpholine-4-carboxamide (inhibits IKK with IC50 of 0.02 mM); N-(6-chloro-9H-beta-carbolin-8-yl)pyridine-2-carboxamide (inhibits IKK with IC50 of 0.001 mM); N-(6-chloro-9H-beta-carbolin-8-yl)pyridine-4-carboxamide (inhibits IKK with IC50 of 300 nM); N-benzyl-6-chloro-9H-beta-carbolin-8-amine (inhibits IKK with IC50 of 0.02 mM); PS-1145 (i.e. 8-(NHC(O)-3'-pyridyl)-6-chloro-beta-carboline, inhibits IKK with IC50 of 100 nM in vitro, blocks phosphorylation of IkappaBalpha and subsequent activation of NFkappaB in vivo)
IC50: 0.00008 mM for 7-(OCH2CH(CH2CH2))-6,8-dichloro-beta-carboline (inhibits IKK with IC50 of 80 nM); 0.0001 mM for PS-1145 (i.e. 8-(NHC(O)-3'-pyridyl)-6-chloro-beta-carboline, inhibits IKK with IC50 of 100 nM in vitro, blocks phosphorylation of IkappaBalpha and subsequent activation of NFkappaB in vivo); 0.00014 mM for 6,8-dichloro-7-ethoxy-9H-beta-carboline (inhibits IKK with IC50 of 140 nM); 0.00017 mM for 6,8-dichloro-7-methoxy-9H-beta-carboline (inhibits IKK with IC50 of 170 nM); 0.0002 mM for 6,8-dichloro-beta-carboline (inhibits IKK with IC50 of 200 nM); 0.0003 mM for N-(6-chloro-9H-beta-carbolin-8-yl)pyridine-4-carboxamide (inhibits IKK with IC50 of 300 nM); 0.0006 mM for N-(6-chloro-9H-beta-carbolin-8-yl)acetamide (inhibits IKK with IC50 of 600 nM); 0.0006 mM for N-(6-chloro-9H-beta-carbolin-8-yl)-3-methoxybenzamide (inhibits IKK with IC50 of 600 nM); 0.0006 mM for 5,6-dibromo-beta-carboline (inhibits IKK with IC50 of 600 nM); 0.0006 mM for 5-bromo-6-chloro-beta-carboline (inhibits IKK with IC50 of 600 nM); 0.0007 mM for N-(6-chloro-9H-beta-carbolin-8-yl)benzamide (inhibits IKK with IC50 of 700 nM); 0.0007 mM for methyl (6-chloro-9H-beta-carbolin-8-yl)carbamate (inhibits IKK with IC50 of 700 nM); 0.001 mM for N-(6-chloro-9H-beta-carbolin-8-yl)pyridine-2-carboxamide (inhibits IKK with IC50 of 0.001 mM); 0.0011 mM for 5-bromo-6-trifluoromethyl-beta-carboline (inhibits IKK with IC50 of 0.0011 mM); 0.0011 mM for 5-bromo-6-cyano-beta-carboline (inhibits IKK with IC50 of 0.0011 mM); 0.0013 mM for 8-amino-6-chloro-beta-carboline (inhibits IKK with IC50 of 0.0013 mM); 0.0013 mM for N-(6-chloro-9H-beta-carbolin-8-yl)-4-methoxybenzamide (inhibits IKK with IC50 of 0.0013 mM); 0.0018 mM for 8-methylamino-6-chloro-beta-carboline (inhibits IKK with IC50 of 0.0018 mM); 0.0018 mM for 8-dimethylamino-6-chloro-beta-carboline (inhibits IKK with IC50 of 0.0018 mM); 0.002 mM for 5-bromo-6-fluoro-beta-carboline (inhibits IKK with IC50 of 0.002 mM); 0.003 mM for N-(6-chloro-9H-beta-carbolin-8-yl)-2-(pyridin-2-yl)acetamide (inhibits IKK with IC50 of 0.003 mM); 0.003 mM for 6,8-dichloro-7-(cyclohexylmethoxy)-9H-beta-carboline (inhibits IKK with IC50 of 0.003 mM); 0.0032 mM for 6,8-dichloro-9H-beta-carbolin-7-yl morpholine-4-carboxylate (inhibits IKK with IC50 of 0.0032 mM); 0.004 mM for 8-nitro-6-chloro-beta-carboline (inhibits IKK with IC50 of 0.004 mM); 0.004 mM for 5-bromo-6-methoxy-beta-carboline (nonspecific inhibitor of IKK, inhibits IKK with IC50 of 0.004 mM); 0.0083 mM for N-(6-chloro-9H-beta-carbolin-8-yl)methanesulfonamide (inhibits IKK with IC50 of 0.0083 mM); 0.011 mM for 7-hydroxy-6,8-dichloro-beta-carboline (inhibits IKK with IC50 of 0.011 mM); 0.015 mM for 5-bromo-beta-carboline (inhibits IKK with IC50 of 0.015 mM); 0.02 mM for N-benzyl-6-chloro-9H-beta-carbolin-8-amine (inhibits IKK with IC50 of 0.02 mM); 0.02 mM for N-(6-chloro-9H-beta-carbolin-8-yl)-4-hydroxybutanamide (inhibits IKK with IC50 of 0.02 mM); 0.02 mM for N-(6-chloro-9H-beta-carbolin-8-yl)-2-methoxybenzamide (inhibits IKK with IC50 of 0.02 mM); 0.02 mM for N-(6-chloro-9H-beta-carbolin-8-yl)benzenesulfonamide (inhibits IKK with IC50 of 0.02 mM); 0.02 mM for 1-(6-chloro-9H-beta-carbolin-8-yl)-3-methylurea (inhibits IKK with IC50 of 0.02 mM); 0.02 mM for N-(6-chloro-9H-beta-carbolin-8-yl)morpholine-4-carboxamide (inhibits IKK with IC50 of 0.02 mM)
Source tissue: HeLa cell (induced by TNFalpha)
Names used: IKK; IKK complex

Waelchli, R.; Bollbuck, B.; Bruns, C.; Buhl, T.; Eder, J.; Feifel, R.; Hersperger, R.; Janser, P.; Revesz, L.; Zerwes, H.G.; Schlapbach, A. Design and preparation of 2-benzamido-pyrimidines as inhibitors of IKK (2006), Bioorg. Med. Chem. Lett., 16, 108-112.
Organisms: Homo sapiens
Natural substrates and products: ATP + [IkappaB protein] -> ADP + [IkappaB phosphoprotein]
Cofactors: ATP
Inhibitors (-): (4-([4-(1-benzothiophen-2-yl)pyrimidin-2-yl]amino)phenyl)acetic acid (IC50 for the IKKbeta is 0.0022 mM); 2-([4-(1-benzothiophen-2-yl)pyrimidin-2-yl]amino)benzoic acid (IC50 for the IKK complex is above 0.1 mM); 2-benzamido-pyrimidines (diverse derivatives, synthesis and inhibitory potential determination, overview); 3-([4-(1-benzothiophen-2-yl)pyrimidin-2-yl]amino)benzoic acid (IC50 for the IKKbeta is 0.001 mM); 4-(1-benzothiophen-2-yl)-N-[3-chloro-4-([4-pyrrolidin-1-yl-piperidin-1-yl]carbonyl)phenyl]pyrimidin-2-amine (IC50 for the IKK complex is 250 nM); 4-(1-benzothiophen-2-yl)-N-[3-methoxy-4-([4-pyrrolidin-1-yl-piperidin-1-yl]carbonyl)phenyl]pyrimidin-2-amine (IC50 for the IKK complex is 150 nM); 4-(1-benzothiophen-2-yl)-N-[4-(pyrrolidin-1-ylcarbonyl)phenyl]pyrimidin-2-amine (IC50 for the IKK complex is 0.0085 mM, cellular profile); 4-(1-benzothiophen-2-yl)-N-[4-([4-(dimethyl-amino)piperidin-1-yl]carbonyl)phenyl]pyrimidin-2-amine (IC50 for the IKK complex is 80 nM, cellular profile); 4-(1-benzothiophen-2-yl)-N-[4-([4-pyrrolidin-1-yl-piperidin-1-yl]carbonyl)phenyl]pyrimidin-2-amine (IC50 for the IKK complex is 70 nM, cellular profile); 4-(5-(3-acetamino-3-methylbutyl)thiophen-2-yl)-N-[4-([4-pyrrolidin-1-yl-piperidin-1-yl]carbonyl)phenyl]pyrimidin-2-amine (IC50 for the IKK complex is 800 nM); 4-(5-(3-amino-3-ethylpentyl)thiophen-2-yl)-N-[4-([4-pyrrolidin-1-yl-piperidin-1-yl]carbonyl)phenyl]pyrimidin-2-amine (IC50 for the IKK complex is 30 nM); 4-(5-(3-amino-3-methyl-but-1-ynyl)thiophen-2-yl)-N-[4-([4-pyrrolidin-1-yl-piperidin-1-yl]carbonyl)phenyl]pyrimidin-2-amine (IC50 for the IKK complex is 200 nM); 4-(5-(3-amino-3-methyl-butyl)thiophen-2-yl)-N-[4-([4-pyrrolidin-1-yl-piperidin-1-yl]carbonyl)phenyl]pyrimidin-2-amine (IC50 for the IKK complex is 40 nM); 4-(5-(3-hydroxy-3-methylbutyl)thiophen-2-yl)-N-[4-([4-pyrrolidin-1-yl-piperidin-1-yl]carbonyl)phenyl]pyrimidin-2-amin (IC50 for the IKK complex is 50 nM, cellular profile); 4-(5-(3-methoxypropyl)thiophen-2-yl)-N-[4-([4-pyrrolidin-1-yl-piperidin-1-yl]carbonyl)phenyl]pyrimidin-2-amine (IC50 for the IKK complex is 100 nM, cellular profile); 4-(5-(4-hydroxybutyl)thiophen-2-yl)-N-[4-([4-pyrrolidin-1-yl-piperidin-1-yl]carbonyl)phenyl]pyrimidin-2-amine (IC50 for the IKK complex is 40 nM, cellular profile); 4-([4-(1-benzothiophen-2-yl)pyrimidin-2-yl]amino)benzoic acid (IC50 for the IKK complex is 0.018 mM, cellular profile); N-(2-aminoethyl)-4-([4-(1-benzothiophen-2-yl)pyrimidin-2-yl]amino)benzamide (IC50 for the IKK complex is 0.0044 mM); N-(2-dimethyl-aminoethyl)-4-([4-(1-benzothiophen-2-yl)pyrimidin-2-yl]amino)benzamide (IC50 for the IKK complex is 300 nM, cellular profile); N-(2-pyrrolidin-1-yl-ethyl)-4-([4-(1-benzothiophen-2-yl)pyrimidin-2-yl]amino)benzamide (IC50 for the IKK complex is 500 nM); N-(3-methyl-butyl)-4-([4-(1-benzothiophen-2-yl)pyrimidin-2-yl]amino)benzamide (IC50 for the IKKbeta is above 0.1 mM)
IC50: 0.00003 mM for 4-(5-(3-amino-3-ethylpentyl)thiophen-2-yl)-N-[4-([4-pyrrolidin-1-yl-piperidin-1-yl]carbonyl)phenyl]pyrimidin-2-amine (IC50 for the IKK complex is 30 nM); 0.00004 mM for 4-(5-(3-amino-3-methyl-butyl)thiophen-2-yl)-N-[4-([4-pyrrolidin-1-yl-piperidin-1-yl]carbonyl)phenyl]pyrimidin-2-amine (IC50 for the IKK complex is 40 nM); 0.00004 mM for 4-(5-(4-hydroxybutyl)thiophen-2-yl)-N-[4-([4-pyrrolidin-1-yl-piperidin-1-yl]carbonyl)phenyl]pyrimidin-2-amine (IC50 for the IKK complex is 40 nM, cellular profile); 0.00005 mM for 4-(5-(3-hydroxy-3-methylbutyl)thiophen-2-yl)-N-[4-([4-pyrrolidin-1-yl-piperidin-1-yl]carbonyl)phenyl]pyrimidin-2-amin (IC50 for the IKK complex is 50 nM, cellular profile); 0.00007 mM for 4-(1-benzothiophen-2-yl)-N-[4-([4-pyrrolidin-1-yl-piperidin-1-yl]carbonyl)phenyl]pyrimidin-2-amine (IC50 for the IKK complex is 70 nM, cellular profile); 0.00008 mM for 4-(1-benzothiophen-2-yl)-N-[4-([4-(dimethyl-amino)piperidin-1-yl]carbonyl)phenyl]pyrimidin-2-amine (IC50 for the IKK complex is 80 nM, cellular profile); 0.0001 mM for 4-(5-(3-methoxypropyl)thiophen-2-yl)-N-[4-([4-pyrrolidin-1-yl-piperidin-1-yl]carbonyl)phenyl]pyrimidin-2-amine (IC50 for the IKK complex is 100 nM, cellular profile); 0.00015 mM for 4-(1-benzothiophen-2-yl)-N-[3-methoxy-4-([4-pyrrolidin-1-yl-piperidin-1-yl]carbonyl)phenyl]pyrimidin-2-amine (IC50 for the IKK complex is 150 nM); 0.0002 mM for 4-(5-(3-amino-3-methyl-but-1-ynyl)thiophen-2-yl)-N-[4-([4-pyrrolidin-1-yl-piperidin-1-yl]carbonyl)phenyl]pyrimidin-2-amine (IC50 for the IKK complex is 200 nM); 0.00025 mM for 4-(1-benzothiophen-2-yl)-N-[3-chloro-4-([4-pyrrolidin-1-yl-piperidin-1-yl]carbonyl)phenyl]pyrimidin-2-amine (IC50 for the IKK complex is 250 nM); 0.0003 mM for N-(2-dimethyl-aminoethyl)-4-([4-(1-benzothiophen-2-yl)pyrimidin-2-yl]amino)benzamide (IC50 300 nM for the IK cellular profile); 0.0005 mM for N-(2-pyrrolidin-1-yl-ethyl)-4-([4-(1-benzothiophen-2-yl)pyrimidin-2-yl]amino)benzamide (IC50 for the IKK complex is 500 nM); 0.0008 mM for 4-(5-(3-acetamino-3-methylbutyl)thiophen-2-yl)-N-[4-([4-pyrrolidin-1-yl-piperidin-1-yl]carbonyl)phenyl]pyrimidin-2-amine (IC50 for the IKK complex is 800 nM); 0.001 mM for 3-([4-(1-benzothiophen-2-yl)pyrimidin-2-yl]amino)benzoic acid (IC50 for the IKKbeta is 0.001 mM); 0.0022 mM for (4-([4-(1-benzothiophen-2-yl)pyrimidin-2-yl]amino)phenyl)acetic acid (IC50 for the IKKbeta is 0.0022 mM); 0.0044 mM for N-(2-aminoethyl)-4-([4-(1-benzothiophen-2-yl)pyrimidin-2-yl]amino)benzamide (IC50 for the IKK complex is 0.0044 mM); 0.0085 mM for 4-(1-benzothiophen-2-yl)-N-[4-(pyrrolidin-1-ylcarbonyl)phenyl]pyrimidin-2-amine (IC50 for the IKK complex is 0.0085 mM, cellular profile); 0.018 mM for 4-([4-(1-benzothiophen-2-yl)pyrimidin-2-yl]amino)benzoic acid (IC50 for the IKK complex is 0.018 mM, cellular profile); 0.1 mM for 2-([4-(1-benzothiophen-2-yl)pyrimidin-2-yl]amino)benzoic acid (IC50 for the IKK complex is above 0.1 mM); 0.1 mM for N-(3-methyl-butyl)-4-([4-(1-benzothiophen-2-yl)pyrimidin-2-yl]amino)benzamide (IC50 for the IKKbeta is above 0.1 mM)
Source tissue: HeLa cell
Subunits: IKK complex is composed of catalytic IKK1 and IKK2, and regulatory IKKgamma, i.e. NEMO, subunits
Application: pharmacology (IKK ia a good target for development of anti-rheumatic and anti-inflammatory drugs)
Names used: IKK; IKK complex

Molestina, R.E.; Sinai, A.P. Detection of a novel parasite kinase activity at the Toxoplasma gondii parasitophorous vacuole membrane capable of phosphorylating host IkBa (2005), Cell. Microbiol., 7, 351-362.
Organisms: Toxoplasma gondii
Protein: RH strain in mouse embryonic fibroblast host MEF cells, wild-type and IKKalpha- or IKKbeta-deficient host cells
Natural substrates and products: ATP + [IkappaBalpha protein] -> ADP + [IkappaBalpha phosphoprotein] (parasite IKKalpha, localized in parasitophorous vacuole membrane, activates mouse' intracellular NF-kappaB through phosphorylation of host IkappaBalpha at Ser32 and Ser36 in early infection stage resulting in NF-kappaB nuclear translocation and subsequent gene expression independently from the host IKK complex)
Substrates and products: ATP + [GST-IkappaBalpha1-54 protein] -> ADP + [GST-IkappaBalpha1-54 phosphoprotein] (recombinant substrate derived from mouse IkappaBalpha); ATP + [IkappaB protein] -> ADP + [IkappaB phosphoprotein]
Cofactors: ATP
Localisation: vacuolar membrane (parasitophorous, PVM)
Names used: IKK

Burke, J.R. Targeting IkB kinase for the treatment of inflammatory and other disorders (2003), Curr. Opin. Drug Discov. Devel., 6, 720-728.
Organisms: Homo sapiens
Natural substrates and products: ATP + [IkappaB protein] -> ADP + [IkappaB phosphoprotein] (signalling step of IKK bound to NFkappaB for subsequent ubiquitination of IkappaB and proteolytic degradation); activation of heterodimeric nuclear transcription factor NFkappaB is an essential step in inflammation, e.g. resulting in osteoarthritis, ulcerative colitis, asthma, and Crohn's disease, signalling step for phosphorylation, subsequent ubiquitination and proteolytic degradation of IkappaB, NFkappaB remains free after the reaction and is translocated to the nucleus, NFkappaB activation is also involved in development of diseases like cancer, gut ischemia-reperfusion, diabetes, or in transplant rejections, overview
Substrates and products: ATP + [IkappaB protein] -> ADP + [IkappaB phosphoprotein]
Cofactors: ATP
Metals and ions: Mg2+
Activators (+): NEMO
Inhibitors (-): 5-Aminosalicylate (weak inhibition of IKK-2); Acetylsalicylate (weak inhibition of IKK-2); BMS-345541 (specific for IKK-2, binds at an allosteric site); curcumin (weak inhibition of IKK-2); cyclopentone prostaglandines (inhibition of IKK-2); salicylate (weak inhibition of IKK-2); sulfasalazine (weak inhibition of IKK-2)
Localisation: cytoplasm
Subunits: the IKK complex consists of 3 subunits: catalytic IKKalpha and IKKbeta, and noncatalytic NEMO/IKKgamma
Application: pharmacology (IKK is a target for development of therapeutics for treatment of diseases resulting from nuclear transcription factor NFkappaB pathogenesis)
Names used: IKK

Ohazama, A.; Hu, Y.; Schmidt-Ullrich, R.; Cao, Y.; Scheidereit, C.; Karin, M.; Sharpe, P.T. A dual role for Ikkalpha in tooth development (2004), Dev. Cell, 6, 219-227.
Organisms: Mus musculus
Natural substrates and products: ATP + [IkappaB protein] -> ADP + [IkappaB phosphoprotein]; IkappaB kinases are essential key regulators of the NFkappaB pathways in the tooth development acting as stimulators, overview
Cofactors: ATP
Source tissue: embryo; tooth (IKKalpha and IKKbeta expression patterns in different developmental stages during gestation and in different tooth regions, overview)
Names used: IKK

Carter, R.S.; Pennington, K.N.; Ungurait, B.J.; Ballard, D.W. In vivo identification of inducible phosphoacceptors in the IKKgamma/NEMO subunit of human IkappaB kinase (2003), J. Biol. Chem., 278, 19642-19648.
Organisms: Homo sapiens
Protein: IKK-1 and IKK-2
Reaction and mechanism: ATP + [IkappaB protein] = ADP + [IkappaB phosphoprotein] (activation and reaction mechanism)
Natural substrates and products: IKK marks cytoplasmic NFkappaB inhibitors for proteolytic destruction playing a role in regulation of genetic cell cycle programs, IKK regulates nuclear translocation of transcription factor NFkappaB
Substrates and products: ATP + [GST-IkappaBalpha protein] -> ADP + [GST-IkappaBalpha phosphoprotein]
Cofactors: ATP
Activators (+): IKKgamma phosphorylation by IKKbeta is induced by the cytokine TNFalpha and the viral oncoprotein Tax; NEMO (i.e. NF-kappaB essential modifier, complexing with IkappaB kinase-gamma and ubiquination, involving the zinc finger of NEMO and c-IAP1, are required for activation of the IkappaB kinase complex by inflammatory stimuli such as tumor necrosis factor TNFalpha)
Localisation: cytoplasm
Post-translational modification: phosphoprotein (subunit IKKgamma is activated by phosphorylation via IKKbeta subunit at Ser31, Ser43, and Ser376, IKKgamma phosphorylation requires its zinc finger sequence at the C-terminus, phosphopeptide mapping)
Variants: mutations of X-linked gene encoding IKKgamma can lead to immunodeficiency diseases interfering with NFkappaB-signaling
Subunits: the IKK complex consists of 3 subunits: catalytic IKKalpha and IKKbeta, and noncatalytic NEMO/IKKgamma
Cloning: coexpression of FLAG-tagged IKKbeta, T7-tagged IKKgamma, and Tax in 293T cells and in murine embryonic fibroblasts devoid of the enzyme
Names used: IKK